Candidate Homo sapiens genes, from OCR of the figure and alias matching: TPK1

Caption: Regulatory models of the cyclic adenosine monophosphate/protein kinase A (cAMP/PKA) signaling pathway in C. albicans and C. tropicalis. Environmental cues activate cAMP/PKA in C. albicans (A) and C. tropicalis (B). Upon directly sensing environmental cues or being activated by Ras1, Cyr1 converts ATP to cAMP to bind the regulatory subunits of PKA (Bcy1) and liberate the catalytic subunits (Tpk1 and Tpk2). CaTpk1 is required for responding to stress (e.g., oxidative, osmotic, and thermal stressors), while CtTpk1 controls cell wall integrity and drug tolerance. In C. albicans, Tpk1 contributes to hyphal growth on solid media and Tpk2 is involved in hyphal growth in liquid media. In contrast, only Tpk2 contributes to hyphal growth on solid or in liquid media in C. tropicalis. In both species, Tpk1 and Tpk2 have redundant roles in vegetative growth. Furthermore, CtTpk1 and CtTpk2 share redundant functions in white-opaque switching and virulence, but in C. albicans, these two phenotypes are only controlled by Tpk2. GlcNAc induces both hyphal growth and white-opaque switching in C. albicans. In contrast, GlcNAc inhibits hyphal growth but promotes white-opaque switching in C. tropicalis. CO2 induces white-opaque switching in C. albicans, but inhibits the same transition in C. tropicalis. Environmental pH regulates hyphal growth via Cyr1 in C. albicans. In contrast, environmental pH controls white-opaque switching through Ras1-cAMP/PKA in C. tropicalis. Red lines and arrows indicate differences and dash lines represent these interactions have not been characterized between C. albicans and C. tropicalis.
Paper: Conserved and Divergent Functions of the cAMP/PKA Signaling Pathway in Candida albicans and Candida tropicalis. Chi-Jan Lin, et al. J Fungi (Basel). 2018 Jun;4(2):68. PMC6023519, F1
Pathway figure: Cyclic adenosine monophosphate/protein kinase A signaling pathway
